Pathway figure: An intricate relationship between ER stress and lncRNAs: bidirectional relationship between ER stress and lncRNAs in the context of the UPR pathway
Paper: Deciphering the nexus between long non-coding RNAs and endoplasmic reticulum stress in hepatocellular carcinoma: biomarker discovery and therapeutic horizons. Himanshi Goyal, et al. Cell Death Discov. 2024;10(NA). PMC11502918, F5
Candidate Homo sapiens genes, from OCR of the figure and alias matching: MEG3, NDUFA13, XBP1, ATF4, RMRP, NORAD, GOLGA2P10, ATF6

Caption: It highlights how UPR pathways regulate the expression of specific lncRNAs and how these lncRNAs, in turn, modulate key players in the UPR pathway, affecting various cellular processes. A The UPR pathway regulates the expression of lncRNAs, and (B) lncRNA modulates the key players of the UPR pathway. (Created with Biorender. com)
